Pathway figure: Proposed model for SARS-CoV-2-associated diarrhea
Paper: Diarrhea During COVID-19 Infection: Pathogenesis, Epidemiology, Prevention, and Management. Ferdinando D’Amico, et al. Clin Gastroenterol Hepatol. 2020 Jul;18(8):1663-1672. PMC7141637, F1
Possible Homo sapiens genes, matched automatically to the figure's text: ACE2, TMPRSS2, MTOR

Caption: Proposed model for SARS-CoV-2-associated diarrhea. SARS-CoV uses ACE2 and the serine protease TMPRSS2 for entry in lung AT cells. ACE2 and TMPRSS2 are not only expressed in lung, but also the small intestinal epithelia. ACE2 is expressed in the upper esophagus, liver, and colon. ACE2 is also necessary for the surface expression of amino acid transporters of the small intestine. Amino acids, like tryptophan, regulate the secretion of antimicrobial peptides by Paneth cells via mTOR pathway activation. Antimicrobial peptides impact the composition and diversity of the microbiota. Disturbance of this pathway could drive inflammation (enteritis) and ultimately diarrhea. SARS-CoV-2 rendering courtesy of Centers for Disease Control and Prevention. The science cartoon was created with Servier Medical Art licensed under a Creative Commons Attribution 3.0 Unported License. AT, Alveolar Type; mTOR, mammalian target of rapamycin.
